saframycin A biosynthesis (MetaCyc pathway; reactions matched in BKMS-react)

- L-tyrosine C3-methyltransferase (EC 2.1.1.304): S-adenosyl-L-methionine + L-tyrosine = S-adenosyl-L-homocysteine + 3-methyl-L-tyrosine
   note: natural substrates
   ids: MetaCyc RXN-15305; BRENDA BR50860
-  (EC 2.1.1.M6): S-adenosyl-L-methionine + 3-hydroxy-5-methyl-L-tyrosine = 4O,5-dimethyl,3-hydroxy L-tyrosine + S-adenosyl-L-homocysteine + H+
   note: natural substrates
   ids: MetaCyc RXN-16722
-  (EC 6.2.1): fatty acid + holo-[SfmA non-ribosomal peptide synthase] + ATP = acyl-[SfmA non-ribosomal peptide synthase] + AMP + diphosphate
   note: natural substrates, generic, protein
   ids: MetaCyc RXN-16723
-  (EC 6.2.1): L-alanine + holo-[SfmA non-ribosomal peptide synthase] + ATP = L-alanyl-[SfmA non-ribosomal peptide synthase] + AMP + diphosphate
   note: natural substrates, generic, protein
   ids: MetaCyc RXN-16724
- glyine---[glycyl-carrier protein] ligase (EC 6.2.1.66) [Bacillus subtilis subsp. subtilis str. 168 dhbF]: glycine + holo-[SfmB glycyl-carrier protein] + ATP = glycyl-[SfmB glycyl-carrier-protein] + AMP + diphosphate
   note: natural substrates, protein
   ids: MetaCyc RXN-16726
- peroxidase (EC 1.11.1.7) [Homo sapiens EPX, LPO; Mus musculus Epx, Lpo; Arabidopsis thaliana PER10, PER11, PER12, PER13, PER14, PER15, PER16, PER17, PER18, PER19, PER1, PER20]; 3-methyl-L-tyrosine peroxygenase (EC 1.11.2.5): 3-methyl-L-tyrosine + H2O2 = 3-hydroxy-5-methyl-L-tyrosine + H2O
   note: natural substrates
   ids: MetaCyc RXN-15302; BRENDA BR50840
-  (EC 6.2.1): holo-[SfmC tyrosyl-carrier-protein] + 4O,5-dimethyl,3-hydroxy L-tyrosine + ATP = 3O,4-dimethyl,5-hydroxy L-tyrosyl-[SfmC L-tyrosyl-carrier-protein] + AMP + diphosphate
   note: natural substrates, protein
   ids: MetaCyc RXN-16714
-  (EC 2.3.1): acyl-[SfmA non-ribosomal peptide synthase] + L-alanyl-[SfmA non-ribosomal peptide synthase] + glycyl-[SfmB glycyl-carrier-protein] = acyl-L-alanyl-glycyl-[SfmB peptidyl-carrier-protein] + holo-[SfmA non-ribosomal peptide synthase] + H+
   note: natural substrates, generic, protein
   ids: MetaCyc RXN-16713
-  (EC 2.3.1): acyl-L-alanyl-glycyl-[SfmB peptidyl-carrier-protein] + 3O,4-dimethyl,5-hydroxy L-tyrosyl-[SfmC L-tyrosyl-carrier-protein] + NADPH = holo-[SfmB glycyl-carrier protein] + holo-[SfmC tyrosyl-carrier-protein] + presaframycin + H2O + NADP+
   note: natural substrates, generic, protein
   ids: MetaCyc RXN-16715
- no enzyme assigned: presaframycin = saframycin A
   note: natural substrates
   ids: MetaCyc RXN-16716
Gene names in square brackets are Swiss-Prot proteins with that EC number.